FAM105A: innate immunity interactions
Curated in InnateDB. Organism: Homo sapiens.

- FAM105A interacts with ELAVL1 (physical association; FAM105A rna). anti bait coimmunoprecipitation, epithelial cell, cervical cancer cell line, PMID 19322201